# CPT2
Type: protein
Organism: Homo sapiens
Identifier: P23786
Protein name: Carnitine O-palmitoyltransferase 2, mitochondrial

Curated causal relations that act on it:
SYVN1 (E3 ubiquitin-protein ligase synoviolin) down-regulates the quantity of CPT2 by ubiquitination.
  Evidence (PMID 33207079; Homo sapiens): Taken together, these data suggest that HRD1 selectively and specifically downregulates intracellular CPT2 levels. These results demonstrate that HRD1 ubiquitinates CPT2, which is processed through Lys-48-linked ubiquitin chains.